Operon: yonR to yonS operon
Species: Bacillus subtilis 168
Database: SubtiWiki

Genes in order:
1. yonR (BSU_21020): lysogenic repressor of SP-beta prophage
2. yonS (BSU_21010): unknown
